COX16 (SGD:S000003540)
Organism: Saccharomyces cerevisiae S288C
Type: Gene Ontology causal activity model

Annotated activities:
- COX16 has no recorded molecular function [no data found: GO_REF:0000015]
- COX16 acts in mitochondrial respiratory chain complex IV assembly [mutant phenotype: PMID 12446688]
Other statements:
- COX16 (located in mitochondrial inner membrane) [direct assay: PMID 12446688]
- COX16 (located in mitochondrion) [high throughput direct assay: PMID 16823961]